Reaction: L-alanine (MNXM1105732) + H(+) (MNXM1) + 3-hydroxy-4-methylanthranilate (MNXM4334) = 3-hydroxy-4-methyl-L-kynurenine (MNXM164230) + H2O (WATER)
Mass and charge balanced.
Compounds:
- L-alanine (MNXM1105732; chebi:57972), C3H7NO2, charge 0, SMILES C[C@H]([NH3+])C(=O)[O-]
- H(+) (MNXM1; mnx:PROTON), H, charge 1, SMILES [H+]
- 3-hydroxy-4-methylanthranilate (MNXM4334; chebi:36558), C8H8NO3, charge -1, SMILES CC1=C(O)C(N)=C(C(=O)[O-])C=C1
- 3-hydroxy-4-methyl-L-kynurenine (MNXM164230; chebi:141609), C11H14N2O4, charge 0, SMILES CC1=CC=C(C(=O)C[C@H]([NH3+])C(=O)[O-])C(N)=C1O
- H2O (WATER; mnx:WATER), H2O, charge 0, SMILES [H]O[H]

The same reaction in each source database:
- MetaCyc: 3-hydroxy-4-methyl-L-kynurenine + H2O => 3-hydroxy-4-methylanthranilate + L-alanine + H+
- Rhea: 3-hydroxy-4-methyl-L-kynurenine + H2O = 3-hydroxy-4-methylanthranilate + L-alanine + H(+)
- ModelSEED: H2O + 3-hydroxy-4-methyl-L-kynurenine = L-Alanine + H+ + 3-Hydroxy-4-methylanthranilate

Names: kynureninase
EC numbers: 3.7.1.3 (kynureninase); 3.7.1.M2
Source identifiers: MetaCyc RXN-17500, Rhea 57348, ModelSEED rxn45582
MetaNetX MNXR120962
